Reaction: (E)-4-coumaroyl-CoA (MNXM1363816) + Cyanin (MNXM1371152) = Cyanidin 3-O-beta-D-glucoside 5-O-(6-coumaroyl-beta-D-glucoside) (MNXM1364619) + CoA (MNXM727276)
Mass and charge balanced.

The same reaction in each source database:
- ModelSEED: 4-Coumaroyl-CoA + Cyanin = CoA + Cyanidin 3-O-beta-D-glucoside 5-O-(6-coumaroyl-beta-D-glucoside)

Names: hydroxycinnamoyl-CoA:anthocyanidin 3,5-diglucoside 5-O-glucoside-6'''-O-hydroxycinnamoyltransferase; 5-O-glucoside-6'''-O-hydroxycinnamoyltransferase; R07882; hydroxycinnamoyl-CoA:anthocyanidin 3,5-diglucoside; anthocyanin 5-(6'''-hydroxycinnamoyltransferase)
EC numbers: 2.3.1.153 (anthocyanin 5-(6'''-hydroxycinnamoyltransferase))
Source identifiers: ModelSEED rxn07672
MetaNetX MNXR196042
